Relations of Homo sapiens dCDP(3-) in Recon X, through Pathway Commons
These relations were computed from reaction records, so a cited paper may support only one of the underlying steps.

dCDP(3-) is produced from 2'-deoxycytosine 5'-monophosphate(2-) [PMID 40615, 10215863, 10462544, 11912132, 15630091, 19766732 and 2 more]; CDP(3-) [PMID 14729598]; CTP(4-) [PMID 1851158, 9488696, 10462544, 10799505, 11277919, 11912132 and 3 more]; UTP(4-) [PMID 1851158, 9488696, 10462544, 10799505, 11277919, 11912132 and 3 more]; cytidine 5'-monophosphate(2-) [PMID 40615, 10215863, 10462544, 11912132, 15630091, 19766732 and 2 more]; dATP(4-) [PMID 1851158, 9488696, 10462544, 10799505, 11277919, 11912132 and 3 more]; dCTP [PMID 7050910, 9099850, 10462544, 11912132]; dGTP [PMID 10462544, 11912132]; thioredoxin dithiol [PMID 14729598]; uridine 5'-monophosphate(2-) [PMID 40615, 10462544, 11912132].
dCDP(3-) is used to produce 2'-deoxycytosine 5'-monophosphate(2-) [PMID 40615, 10215863, 10462544, 11912132]; ATP(4-) [PMID 40615, 10215863, 10462544, 11912132]; CTP(4-) [PMID 1851158, 9488696, 10462544, 10799505, 11277919, 11912132 and 3 more]; UTP(4-) [PMID 1851158, 9488696, 10462544, 10799505, 11277919, 11912132 and 3 more]; cytidine 5'-monophosphate(2-) [PMID 40615, 10215863, 10462544, 11912132]; dATP(4-) [PMID 1851158, 9488696, 10462544, 10799505, 11277919, 11912132 and 3 more]; dCTP [PMID 7050910, 9099850, 10462544, 11912132]; dGTP [PMID 10462544, 11912132]; uridine 5'-monophosphate(2-) [PMID 40615, 10462544, 11912132].
dCDP(3-) reacts with ADP [PMID 10462544, 11912132]; CDP(3-) [PMID 10462544, 11912132]; UDP(3-) [PMID 10462544, 11912132]; dADP(3-) [PMID 10462544, 11912132]; dGDP(3-) [PMID 10462544, 11912132].